One subsystem of Lesiczka2024 - Genome-scale metabolic model of Rickettsia helvetica (BioModels MODEL2404170002), a genome-scale metabolic model of Rickettsia helvetica: 4 reactions and 4 genes.
The model assigns no subsystems; reactions are grouped by the KEGG pathway of their KEGG reaction, so a group may be only a fragment of its pathway.

1. Aspartate transaminase, EC 2.6.1.1
   2-Oxoglutarate + L-Aspartate <-> L-Glutamate + Oxaloacetate  (cytosol)
   Genes: Ir9_Rh_00682

2. Malate dehydrogenase, EC 1.1.1.299, 1.1.1.37
   L-Malate + Nicotinamide adenine dinucleotide <-> H+ + Nicotinamide adenine dinucleotide - reduced + Oxaloacetate  (cytosol)
   Genes: Ir9_Rh_01136

3. Malic enzyme (NADP), EC 1.1.1.40
   L-Malate + Nicotinamide adenine dinucleotide phosphate -> CO2 + Nicotinamide adenine dinucleotide phosphate - reduced + Pyruvate  (cytosol)
   Genes: Ir9_Rh_01125

4. Pyruvate,phosphate dikinase., EC 2.7.9.1
   ATP + Phosphate + Pyruvate -> AMP + H+ + Phosphoenolpyruvate + Diphosphate  (cytosol)
   Genes: Ir9_Rh_01308

Genes: Ir9_Rh_00682, Ir9_Rh_01136, Ir9_Rh_01125, Ir9_Rh_01308

Subsystem: Carbon fixation in photosynthetic organisms